NLRX1: pathway-derived functional interactions
Reactome functional interaction network. Organism: Homo sapiens.

- NLRX1 is functionally linked, without direction, to [same complex, same reaction, shared input] MAVS.
- NLRX1 is functionally linked, without direction, to [same complex, shared input] CHUK, IKBKB, IKBKG.
- NLRX1 is functionally linked, without direction, to [same reaction] IFIH1, NLRC5, RIGI, RNF135, TRIM25, TRIM4.